A drug

## Properties
* Formula: (C8H17N3O2S)2. C4H4O4. HCl
* Exact mass: 590.1959
* Mol weight: 591.15

## Efficacy
* Anti-inflammatory, Inducible nitric oxide synthase inhibitor

## Targets
* NOS2

## Pathways of the targets
* HIF-1 signaling pathway (hsa04066)

Name of this drug: Cindunistat hydrochloride maleate (USAN)
KEGG drug D10419

## Classification
* Target-based classification of drugs > Enzymes > Oxidoreductases (EC1) > Nitic oxide synthase > NOS2

## Comment
* Inducible nitric oxide synthase inhibitor
* Disease modifying osteoarthritis drug
* Chemical structure group: DG01391

## Cross-references
* CAS: 753491-31-5
* PubChem: 172232512
